Drug: Tiropramide hydrochloride (JAN)
KEGG drug D08608
Also called: Maiorad (TN)

## Properties
* Formula: C28H41N3O3. xHCl

## Efficacy
* Antispasmodic

## Classification
* Anatomical Therapeutic Chemical (ATC) classification > A ALIMENTARY TRACT AND METABOLISM > A03 DRUGS FOR FUNCTIONAL GASTROINTESTINAL DISORDERS > A03A DRUGS FOR FUNCTIONAL GASTROINTESTINAL DISORDERS > A03AC Synthetic antispasmodics, amides with tertiary amines > A03AC05 Tiropramide

## Comment
* ATC code: A03AC05
* Chemical structure group: DG00042

## Cross-references
* CAS: 57227-16-4
* PubChem: 96025292
* LigandBox: D08608
* NIKKAJI: J365.127D
